A mathematical model

Component Gi
  values: Gi = 6.0637 millimolar
  d(Gi)/dtime = Jglut - Jgk
Component Ge
  values: gluper = 7, gluamp = 0 millimolar, glubasa1 = 7 millimolar, glustep = 0, steptime = 480000 millisecond
  Ge = glubasa1 + gluamp * (1 - glustep) * cos(time * 2 * pi / (60000 * gluper)) + GeStep
  GeStep = {glustep * gluamp if (time - steptime) / 1000 > 1; (time - steptime) / 1000 * glustep * gluamp if (time - steptime) / 1000 > 0 and (time - steptime) / 1000 < 1; 0 if (time - steptime) / 1000 < 0}
Component G6P
  values: G6P = 525.97 millimolar
  d(G6P)/dtime = kappa * (Jgk - JPFK)
Component FBP
  values: FBP = 0.2088 micromolar
  d(FBP)/dtime = kappa * (JPFK - 0.5 * JGPDH)
Component F6P
  F6P = 0.3 * G6P
Component Jglut
  values: Kglut = 7 millimolar, Vglut = 8 millimolar per millisecond
  Jglut = Vglut * (Ge - Gi) * Kglut / ((Kglut + Ge) * (Kglut + Gi))
Component Jgk
  values: Kgk = 7 millimolar, Vgk = 0.8 millimolar per millisecond, ngk = 4
  Jgk = Vgk * Gi^ngk / (Kgk^ngk + Gi^ngk)
Component JGPDH
  JGPDH = 0.2 * sqrt(FBP / 1)
Component JPFK
  values: pfkbas = 0.06, cat = 2 micromolar per millisecond
  JPFK = (pfkbas * cat * topa16 + cat * topb) / bottom16
Component w
  values: famp = 0.02, ffbp = 0.2, fmt = 20, fbt = 20, fatp = 20, K1 = 30 micromolar, K2 = 1 micromolar, K3 = 50000 micromolar, K4 = 1000 micromolar
  weight1 = 1
  topa1 = 0
  bottom1 = 1
  weight9 = AMP / K1
  topa9 = topa8
  bottom9 = bottom8 + weight9
  weight5 = FBP / K2
  topa5 = topa4
  bottom5 = bottom4 + weight5
  weight3 = F6P^2 / (1 * K3)
  topa3 = topa2 + weight3
  bottom3 = bottom2 + weight3
  weight2 = ATP^2 / (1 * K4)
  topa2 = topa1
  bottom2 = bottom1 + weight2
  weight13 = AMP * FBP / (K1 * K2)
  topa13 = topa12
  bottom13 = bottom12 + weight13
  weight11 = AMP * F6P^2 / (1 * K1 * K3 * famp)
  topa11 = topa10 + weight11
  bottom11 = bottom10 + weight11
  weight10 = AMP * ATP^2 / (1 * K1 * K4 * fmt)
  topa10 = topa9
  bottom10 = bottom9 + weight10
  weight6 = FBP * ATP^2 / (1 * K2 * K4 * fbt)
  topa6 = topa5
  bottom6 = bottom5 + weight6
  weight4 = (F6P * ATP)^2 / (1 * fatp * K3 * K4)
  topa4 = topa3 + weight4
  bottom4 = bottom3 + weight4
  weight7 = FBP * F6P^2 / (1 * K2 * K3 * ffbp)
  topa7 = topa6 + weight7
  bottom7 = bottom6 + weight7
  weight15 = AMP * FBP * F6P^2 / (1 * K1 * K2 * K3 * ffbp * famp)
  topa15 = topa14
  topb = weight15
  bottom15 = bottom14 + weight15
  weight8 = FBP * F6P^2 * ATP^2 / (1 * K2 * K3 * K4 * ffbp * fbt * fatp)
  topa8 = topa7 + weight8
  bottom8 = bottom7 + weight8
  weight12 = AMP * F6P^2 * ATP^2 / (1 * K1 * K3 * K4 * famp * fmt * fatp)
  topa12 = topa11 + weight12
  bottom12 = bottom11 + weight12
  weight14 = AMP * FBP * ATP^2 / (1 * K1 * K2 * K4 * fbt * fmt)
  topa14 = topa13
  bottom14 = bottom13 + weight14
  weight16 = AMP * FBP * F6P^2 * ATP^2 / (1 * K1 * K2 * K3 * K4 * ffbp * famp * fbt * fmt * fatp)
  topa16 = topa15 + weight16
  bottom16 = bottom15 + weight16
Component ATP
  values: Atot = 3000 micromolar
  ATP = 0.5 * (Atot + rad - ADP)
  rad = sqrt((ADP - Atot)^2 - 4 * ADP^2)
Component AMP
  AMP = ADP^2 / ATP
Component ADP
  values: ADP = 537.6 micromolar, tau_a = 300000 millisecond, r = 0.5, r1 = 0.35 micromolar, autoadp = 1, adpknot = 800 micromolar, ky = 2.2, kg = 0.1 micromolar per millisecond
  d(ADP)/dtime = autoadp * ((ATP - ADP * exp(fback * (1 - Ca) / r1)) / tau_a) + 1 * (1 - autoadp) * (adpknot - ADP)
  y = ky * JGPDH / (kg + JGPDH)
  fback = r + y
Component membrane
  values: v = -66.7 millivolt, cm = 5300 femtofarad
  d(v)/dtime = (-(I_K + I_Ca + I_K_Ca + I_K_ATP)) / cm
Component I_K
  values: gK = 2700 picosiemens
  I_K = gK * n * (v - vK)
Component n
  values: n = 0.00012
  d(n)/dtime = (n_infinity - n) / tau_n
  tau_n = 1 / (0.035 * cosh((v - (-16)) / 22.4))
  n_infinity = 0.5 * (1 + tanh((v - (-16)) / 11.2))
Component I_Ca
  values: gCa = 1000 picosiemens
  I_Ca = gCa * m_infinity * (v - vCa)
Component m
  m_infinity = 0.5 * (1 + tanh((v - (-20)) / 24))
Component I_K_Ca
  values: gkCa = 400 picosiemens, KD = 0.5 micromolar, nh = 2
  I_K_Ca = gkCa / (1 + (KD / Ca)^nh) * (v - vK)
Component I_K_ATP
  values: gkATP_bar = 2000 picosiemens
  I_K_ATP = gkATP_bar * katpo * (v - vK)
  katpo = 20 * topo / bottomo
  topo = 0.08 * (1 + 2 * MgADP / 17) + 0.89 * (MgADP / 17)^2
  bottomo = (1 + MgADP / 17)^2 * (1 + ADP3 / 26 + ATP4 / 1)
  MgADP = 0.165 * ADP
  ADP3 = 0.135 * ADP
  ATP4 = 0.05 * ATP
Component Ca
  values: Ca = 0.05626 micromolar, fcyt = 0.01
  d(Ca)/dtime = fcyt * (Jmem + Jer)
Component Caer
  values: Caer = 121.8 micromolar, fer = 0.01, sigmav = 31
  d(Caer)/dtime = (-fer) * sigmav * Jer
Component Jmem
  values: kPMCA = 0.18 first order rate constant, alpha = 4.5e-06 micromolar per millisecond
  Jmem = -(alpha * 1 * I_Ca + kPMCA * Ca)
Component Jer
  Jer = Jleak - JSERCA
Component JSERCA
  values: kSERCA = 0.4 first order rate constant
  JSERCA = kSERCA * Ca
Component Jleak
  values: pleak = 0.0002 first order rate constant
  Jleak = pleak * (Caer - Ca)
Component I
  values: I = 0.316, tau_I = 10000 millisecond, I_max = 20, delta = 8, ki = 0.1 micromolar
  d(I)/dtime = (I_infinity - I) / tau_I
  I_infinity = I_max * Ca^delta / (ki^delta + Ca^delta)
Component model_parameters
  values: kappa = 0.005, vK = -75 millivolt, vCa = 25 millivolt

This is Intra- and inter-islet synchronization of metabolically driven insulin secretion (CellML model, repository ModelEngineering/ExplorerSB).

Publication: PMID 15834002

This CellML model runs in OpenCell and COR but does not recreate the published results. The model is based on the authors original XPPAUT.ode file which can be found at www.math.fsu.edu/~bertram/software/islet/BJ_05. The units have been checked and they are consistent. We are unsure why the CellML model is not recreating the published results.
ABSTRACT: Insulin secretion from pancreatic beta-cells is pulsatile with a period of 5-10 min and is believed to be responsible for plasma insulin oscillations with similar frequency. To observe an overall oscillatory insulin profile it is necessary that the insulin secretion from individual beta-cells is synchronized within islets, and that the population of islets is also synchronized. We have recently developed a model in which pulsatile insulin secretion is produced as a result of calcium-driven electrical oscillations in combination with oscillations in glycolysis. We use this model to investigate possible mechanisms for intra-islet and inter-islet synchronization. We show that electrical coupling is sufficient to synchronize both electrical bursting activity and metabolic oscillations. We also demonstrate that islets can synchronize by mutually entraining each other by their effects on a simple model "liver," which responds to the level of insulin secretion by adjusting the blood glucose concentration in an appropriate way. Since all islets are exposed to the blood, the distributed islet-liver system can synchronize the individual islet insulin oscillations. Thus, we demonstrate how intra-islet and inter-islet synchronization of insulin oscillations may be achieved.
The original paper reference is cited below:
Intra- and inter-islet synchronization of metabolically driven insulin secretion, Morten Gram Pedersen, Richard Bertram, and Arthur Sherman, 2005,Biophysical Journal , 89, 107-119. PubMed ID: 15834002